Organism: Clavibacter michiganensis subsp. michiganensis NCPPB 382
Source: RegPrecise 3
Regulator type: Transcription factor
Size: 1 genes in 1 operons
Method: comparative genomics reconstruction; positions are relative to the first gene's start codon

Regulated operons:
- COG2364. Site: GAGGCCACAGC-(4)-CGATTGGCATC-(7)-GCAACCCCCGG at -62 (score 10.1). Genes: COG2364 (CMM_0762): predicted membrane protein.

Regulon: PdxR3 regulon
Biological process: Pyridoxine/pyridoxal homeostasis
Regulator family: GntR/MocR
Regulator locus tag: CMM_0763
Regulog: PdxR3 - Micrococcineae
